Text mining of the figure suggests these Homo sapiens genes: TFEB, PRKN

Caption: Schematic depiction of the autophagic‐lysosome pathway. Protein aggregates and damaged mitochondria are selectively targeted for autophagy via ubiquitin (Ub)‐labelled adaptor proteins (eg p62, Nix and NBR1). Autophagy occurs when the autophagy receptors bind cargoes with LC3 to initiate substrate sequestration in the forming autophagosome. Matured autophagosomes fuse with lysosomes containing hydrolytic enzymes for cargo degradation. When the degradation is complete inside the autolysosome, the lysosomes regain their original properties via lysosome re‐formation. The lysosome comprises a specific set of luminal and integral‐membrane proteins. The acidification of the lysosome is maintained by the vacuolar‐H+ ATPase and the lysosomal membrane, which contains highly glycosylated lysosome‐associated membrane proteins (LAMPs), ion channels and transporters, and cholesterol transporters. Moreover, the biogenesis and function of lysosomes are also regulated by transcription factors such as TFEB. As terminal degradation stations, normal morphology and function of lysosomes are essential for successful completion of autophagic degradation
Paper: Lysosomal dysfunction–induced autophagic stress in diabetic kidney disease. Hui Juan Zheng, et al. J Cell Mol Med. 2020 Aug;24(15):8276-8290. PMC7412686, FIGURE 1
Pathway figure: Schematic depiction of the autophagic‐lysosome pathway
